Pathway figure: Comparison of terretonin and austinol biosynthetic pathways
Paper: Molecular genetic characterization of a cluster in A. terreus for biosynthesis of the meroterpenoid terretonin. Chun-Jun Guo, et al. Org Lett. ;14(22):5684-5687. PMC3538129, F3

Caption: Comparison of terretonin and austinol biosynthetic pathways. The pathway shown in A is assumed to be shared by both terretonin and austinol biosynthesis. The double arrows indicate more than one proteins are involved in this conversion. Boxed compounds are the natural products that have been isolated in this or a previous study.,,
